Curated chemical-gene interactions, Comparative Toxicogenomics Database
Organism: Homo sapiens

The compound results in decreased activity of protein:
- IKBKB, STAT3 (PMID 35623502)

Interactions in context:
- the compound inhibits the reaction [[Nickel co-treated with lipopolysaccharide, E. coli O26-B6] results in increased expression of CEBPB protein] (PMID 35623502)
- the compound inhibits the reaction [resiquimod results in increased phosphorylation of and results in increased degradation of CHUK protein] (PMID 28924041)
- the compound promotes the reaction [resiquimod results in increased phosphorylation of IKBKB protein] (PMID 28924041)
- the compound inhibits the reaction [[Nickel co-treated with lipopolysaccharide, E. coli O26-B6] results in increased expression of IL6 mRNA] (PMID 35623502)
- the compound inhibits the reaction [[Nickel co-treated with lipopolysaccharide, E. coli O26-B6] results in increased secretion of IL6 protein] (PMID 35623502)
- the compound inhibits the reaction [resiquimod results in increased expression of IL6 protein] (PMID 28924041)
- the compound inhibits the reaction [[Nickel co-treated with lipopolysaccharide, E. coli O26-B6] results in increased phosphorylation of STAT3 protein] (PMID 35623502)
- the compound inhibits the reaction [resiquimod results in increased expression of TNF protein] (PMID 28924041)

Effects on cell and tissue processes:
- the compound inhibits the reaction [resiquimod results in increased positive regulation of protein import into nucleus], in Monocytes, Cells, Cultured (PMID 28924041)
- the compound inhibits the reaction [[resiquimod results in increased positive regulation of protein import into nucleus] which affects the localization of IRF5 protein], in Monocytes, Cells, Cultured (PMID 28924041)
- the compound inhibits the reaction [IL1B protein results in increased regulation of NIK/NF-kappaB signaling], in Bronchi, Epithelial Cells, Cell Line (PMID 28790194)

Compound: 2-((aminocarbonyl)amino)-5-(4-fluorophenyl)-3-thiophenecarboxamide (MeSH C499326)
